C->U-editing enzyme APOBEC2
KEGG ortholog K18772
Symbol: APOBEC2
EC: 3.5.4.-

Functional classification
  KEGG Orthology (KO) > Not Included in Pathway or Brite > Unclassified: metabolism > Enzymes with EC numbers

Genes in model organisms
  Homo sapiens (human): APOBEC2
  Mus musculus (house mouse): Apobec2
  Rattus norvegicus (rat): Apobec2
  Danio rerio (zebrafish): apobec2a, apobec2b

References
  Wedekind JE et al. Messenger RNA editing in mammals: new members of the APOBEC family seeking roles in the family business. Trends Genet 19:207-16 (2003) doi:10.1016/S0168-9525(03)00054-4
